Pathway figure: A Schematic model showing Silicon uptake by roots and its interaction with phytohormones and metabolic pathways under osmotic stress and concomitant K deficiency in Barley
Paper: Induction of Barley Silicon Transporter HvLsi1 and HvLsi2, increased silicon concentration in the shoot and regulated Starch and ABA Homeostasis under Osmotic stress and Concomitant Potassium Deficiency. Seyed A. Hosseini, et al. Front Plant Sci. 2017;8:1359. PMC5541011, F8
Candidate Homo sapiens genes, from OCR of the figure and alias matching: SI, WDTC1, TNFSF14

Caption: A Schematic model showing Silicon uptake by roots and its interaction with phytohormones and metabolic pathways under osmotic stress and concomitant K deficiency in Barley. Silicon uptake is mediated by upregulating the expression of HvLsi1 and HvLsi2 transporters in the roots under osmotic stress and concomitant K deficiency. Si is further translocated to the shoots where its accumulation delays the osmotic stress-induced leaf senescence through augmentation of chlorophyll level and downregulation of senescence marker gene HvS40. Si in the shoots interacts with metabolic pathways leading to an escalation of starch and consequently protecting cells from oxidative stress. Si also moderates the phloem transport of sugars from shoot to roots, thus increasing the sucrose levels in roots and subsequent increment of the carbon flux into glycolytic and TCA pathways. Another interesting aspect of higher silicon in shoots is its interaction with phytohormones that eventually leads to lower ABA levels, which may be attributed to the Si-mediated modulation of the transcriptional regulation of ABA biosynthesis and degradation pathway or its interaction leading to higher levels of active cytokinin iP. Considering all the probable interactions of Si, it may be emphasized that Si definitely plays a positive role in stress tolerance under K deficiency and other abiotic stress like osmotic stress. (Red arrows = upregulation, Blue arrows = downregulation).
